Regulon: QacR regulon
Organism: Corynebacterium glutamicum ATCC 13032
Source: RegPrecise 3
Regulator type: Transcription factor
Regulation mode: repressor
Size: 3 genes in 1 operons
Method: comparative genomics reconstruction; positions are relative to the first gene's start codon
Biological process: Drug resistance
Regulator family: TetR
Regulator locus tag: cg2894
Regulog: QacR - Corynebacteriaceae

Regulated operons:
- qacA-qacR-qacX. Site: GTAACTGTACCGACCATTCGTTACAGTTAC at -35 (score 8.2). Genes: qacA (cg2893): Antiseptic resistance protein; qacR (cg2894): Drugs resistance transcriptional regulator protein QacR, TetR family; qacX (cg2895): Predicted permease.
